MNXR201397: reaction in the MetaNetX namespace

Reaction: reduced [NADPH--hemoprotein reductase] + 6alpha-hydroxy-28-nortyphasterol + O2 = oxidized [NADPH--hemoprotein reductase] + 28-nortyphasterol + 2 H2O
Not balanced or not checked.

The same reaction in each source database:
- Rhea 70143: 6alpha-hydroxy-28-nortyphasterol + reduced [NADPH--hemoprotein reductase] + O2 = 28-nortyphasterol + oxidized [NADPH--hemoprotein reductase] + 2 H2O + H(+)
